alanine aminotransferase (ALT1, UniProt P52893)

Organism: Saccharomyces cerevisiae S288C
EC: 2.6.1.2

Reactions catalysed
L-Alanine + Oxoglutaric acid <=> Pyruvic acid + L-Glutamic acid